Organism: Ehrlichia ruminantium (strain Welgevonden)

Sub-pathway: CoA from (R)-pantothenate
Step 1 of 5: Type III pantothenate kinase, gene coaX (Erum1800), UniProt Q5HBZ7, EC 2.7.1.33
  (R)-pantothenate + ATP = (R)-4'-phosphopantothenate + ADP + H(+) [RHEA:16373]
  Cofactors: NH4(+), K(+)
  Location: Cytoplasm
  Evidence for the pathway: by sequence model
Step 5 of 5: Dephospho-CoA kinase, gene coaE (Erum2960), UniProt Q5HBN3, EC 2.7.1.24
  3'-dephospho-CoA + ATP = ADP + CoA + H(+) [RHEA:18245]
  Location: Cytoplasm
  Function: Catalyzes the phosphorylation of the 3'-hydroxyl group of dephosphocoenzyme A to form coenzyme A.
  Evidence for the pathway: by sequence model

Pathway: coenzyme A biosynthesis (cofactor biosynthesis) in Ehrlichia ruminantium (strain Welgevonden).
